SynGO synapse annotation of Ptk2b
GO-CAM causal activity model. Organism: Mus musculus.
Rationale: Fig.5: "Pyk2 modulates glutamate-induced PSD-95 accumulation in dendritic spines" - "Since PSD-95 synaptic clustering was decreased in the absence of Pyk2 (Figs 3d,e and 4e,f), we hypothesized Pyk2 may influence the synaptic localization of PSD-95. We tested this hypothesis using hippocampal neurons in primary culture at ~21-22 DIV. As expected, glutamate treatment (40 μM, 15 min) increased Pyk2 phosphorylation at Tyr402 in hippocampal neurons in culture and this effect was prevented by an NMDA receptor antagonist, MK801 (10 μM, Fig. 5a,b). The size of PSD-95-positive puncta measured 3 h after glutamate treatment was increased and this effect was also prevented by MK801 (Fig. 5c,d). We then compared the effects of glutamate on the size of PSD-95 puncta in neurons from wild-type and Pyk2-KO mice (Fig. 5e,f). In the absence of Pyk2, the effects of glutamate on the size of PSD-95 puncta were lost (Fig. 5e,f). Taken together, these results reveal a role for Pyk2 in NMDA receptor-induced PSD-95 recruitment at post-synaptic sites.". Experimental description: - "Mice were anaesthetized (pentobarbital, 60 mg kg-1 i.p.) and intracardially perfused ..."
Gene products: Ptk2b

Annotated activities:
1. activity of Ptk2b [cell-based assay, confocal microscopy, knockout: PMID 28555636]
   part of: regulation of postsynaptic density assembly (occurs in glutamatergic synapse (part of hippocampal formation)) [PMID 28555636]